EC 4.3.99.2: carboxybiotin decarboxylase (BRENDA)
Reaction: a carboxybiotinyl-[protein] + n Na+/in + H+/out = CO2 + a biotinyl-[protein] + n Na+/out (n: 1-2)
Class: Lyases > Carbon-nitrogen lyases > Other carbon-nitrogen lyases
Synonyms: carboxybiotin protein decarboxylase, MadB, MmdB, Na+ pumping malonate decarboxylase